Organism: Streptococcus pneumoniae (strain JJA)

Member: D-alanyl carrier protein, gene dltC (SPJ_2202), UniProt C1CHH5
  Location: Cytoplasm
  Function: Carrier protein involved in the D-alanylation of lipoteichoic acid (LTA). The loading of thioester-linked D-alanine onto DltC is catalyzed by D-alanine--D-alanyl carrier protein ligase DltA. The DltC-carried D-alanyl group is further transferred to cell membrane phosphatidylglycerol (PG) by forming an ester bond, probably catalyzed by DltD. D-alanylation of LTA plays an important role in modulating the properties of the cell wall in Gram-positive bacteria, influencing the net charge of the cell wall.
  Evidence for the pathway: by sequence model

Pathway: lipoteichoic acid biosynthesis (cell wall biogenesis) in Streptococcus pneumoniae (strain JJA).
